ZNF442 (Homo sapiens): relations recorded in Comparative Toxicogenomics Database

ZNF442 is affected by (+)-catechin [PMID 24763279]; (-)-epigallocatechin 3-gallate [PMID 22079256]; Resveratrol [PMID 23557933]; acrylamide [PMID 32763439]; aflatoxin B1 [PMID 20106945]; aristolochic acid A [PMID 33212167]; benzo[a]pyrene [PMID 27901495]; cinnamaldehyde [PMID 19524605]; cyclosporin A [PMID 20106945]; doxorubicin [PMID 29803840]; leflunomide [PMID 28988120]; potassium chromate [PMID 22079256]; resorcinol [PMID 22623647]; sunitinib [PMID 31533062]; urethane [PMID 28818685]; valproic acid [PMID 29154799].